# Cytosol;Endoplasmic reticulum
Organism: Homo sapiens
Source: HPA subcellular, main location

Members (67):
AKR1C1, ALDH3A2, ARHGAP5, CAST, COQ10A, DNAJB9, EI24, EIF4B, ERN2, FAU, FMO5, GPAA1, MTTP, NKIRAS1, NT5C3A, PLD3, PNPLA6, RAB1A, RPL10, RPL10L, RPL14, RPL17, RPL18, RPL24, RPL26, RPL26L1, RPL27A, RPL28, RPL30, RPL32, RPL34, RPL35, RPL36A, RPL36AL, RPL37A, RPL38, RPL4, RPL5, RPL7, RPL9P8, RPLP0, RPLP1, RPS14, RPS15, RPS16, RPS17, RPS2, RPS20, RPS21, RPS24
RPS25, RPS26, RPS27, RPS27L, RPS29, RPS3, RPS5, RPS6, RPS7, RPS8, SAMD8, SEC23A, TBXAS1, TCL1A, VARS1, WLS, ZW10